Reaction: UDP + 3,7,4'-trimethylquercetin 2'-O-beta-D-glucoside + H(+) = UDP-alpha-D-glucose + 2'-hydroxy 3,7,4'-trimethylquercetin
Mass and charge balanced.

The same reaction in each source database:
- MetaCyc: UDP-alpha-D-glucose + 2'-hydroxy 3,7,4'-trimethylquercetin => 3,7,4'-trimethylquercetin 2'-O-beta-D-glucoside + UDP + H+
- ModelSEED: UDP-glucose + 2'-hydroxy 3,7,4'-trimethylquercetin = UDP + 3,7,4'-trimethylquercetin 2'-O-beta-D-glucoside

Names: 2'-hydroxy 3,7,4'-methylquercetin 2'-O-glucosyltransferase
EC numbers: 2.4.1
Source identifiers: MetaCyc RXN-13845, ModelSEED rxn47778
MetaNetX MNXR143890
